IGF2-IGFBP2 complex
Homo sapiens, CORUM

Functions: heparin binding; regulation of osteoblast differentiation
Purification: affinity chromatography technology
Reference: PMID 24604839

Subunits (2):
- IGFBP2 (insulin like growth factor binding protein 2): Insulin-like growth factor-binding protein 2
- IGF2 (insulin like growth factor 2): Insulin-like growth factor 2
